MNXR133973: reaction in the MetaNetX namespace

Reaction: succinyl-CoA + D-aspartate = N-Succinyl-D-aspartate + CoA
Not balanced or not checked.
Compounds:
- succinyl-CoA (MNXM1104774; chebi:57292), C25H35N7O19P3S, charge -5, SMILES CC(C)(COP(=O)([O-])OP(=O)([O-])OC[C@H]1O[C@@H](N2C=NC3=C2N=CN=C3N)[C@H](O)[C@@H]1OP(=O)([O-])[O-])[C@@H](O)C(=O)NCCC(=O)NCCSC(=O)CCC(=O)[O-]
- D-aspartate (MNXM1364496; chebi:29990), C4H6NO4, charge -1, SMILES [NH3+][C@H](CC(=O)[O-])C(=O)[O-]
- N-Succinyl-D-aspartate (MNXM164964; sabiorkM:24592)
- CoA (MNXM727276; chebi:57287), C21H32N7O16P3S, charge -4, SMILES CC(C)(COP(=O)([O-])OP(=O)([O-])OC[C@H]1O[C@@H](N2C=NC3=C2N=CN=C3N)[C@H](O)[C@@H]1OP(=O)([O-])[O-])[C@@H](O)C(=O)NCCC(=O)NCCS
EC numbers: 2.3.1

The same reaction in each source database:
- SABIO-RK 9760: Succinyl-CoA + D-Aspartate = Coenzyme A + N-Succinyl-D-aspartate
